A logical model (Homo sapiens)


Species
- Nsp4_ALG11_complex_endoplasmic_space_reticulum: symbol csa93; levels 0-1; hgnc 32456; EC 2.4.1.131; GeneID 440138; UniProt Q2TAA5 ALG11; hgnc ALG11; refseq NM_001004127; Ensembl ENSG00000253710
- V-ATPase_complex_endoplasmic_space_reticulum: symbol csa30; levels 0-1; UniProt Q15904 ATP6AP1; GeneID 537; Ensembl ENSG00000071553; hgnc 868; refseq NM_001183; hgnc ATP6AP1
- SIGMAR1:Drugs_complex: symbol csa53; levels 0-1; refseq NM_005866; hgnc SIGMAR1; Ensembl ENSG00000147955; GeneID 10280; hgnc 8157; UniProt Q99720 SIGMAR1
- TIM_space_complex_complex: symbol csa29; levels 0-1; fixed; hgnc 11814; UniProt P62072 TIMM10; GeneID 26519; Ensembl ENSG00000134809; hgnc TIMM10; refseq NM_012456; hgnc 4022; UniProt Q9Y5J6 TIMM10B
- P-ATPase:Nsp6_complex: symbol csa40; levels 0-1; Ensembl ENSG00000133657; UniProt Q9H7F0 ATP13A3; hgnc ATP13A3; EC 7.6.2.16; hgnc 24113; refseq NM_024524; GeneID 79572
- Nsp4_IDE_complex: symbol csa5; levels 0-1; UniProt P14735 IDE; GeneID 3416; hgnc 5381; refseq NM_004969; EC 3.4.24.56; Ensembl ENSG00000119912; hgnc IDE
- F-ATPase_complex_mitochondrial_space_matrix: symbol csa42; levels 0-1; UniProt O75964 ATP5MG; hgnc 14247; refseq NM_006476; hgnc ATP5MG; Ensembl ENSG00000167283; GeneID 10632
- Nsp6:SIGMAR1_complex_nucleus: symbol csa19; levels 0-1; refseq NM_005866; hgnc SIGMAR1; Ensembl ENSG00000147955; GeneID 10280; hgnc 8157; UniProt Q99720 SIGMAR1
- SLC6A15:Nsp6_complex: symbol csa45; levels 0-1; UniProt Q8IY34 SLC15A3; GeneID 55117; hgnc SLC15A3; hgnc 13621; refseq NM_182767; UniProt Q9H2J7 SLC6A15; GeneID 51296; hgnc SLC6A15
- NUP210:Selinexor_complex: symbol csa44; levels 0-1; hgnc NUP210; UniProt Q8TEM1 NUP210; GeneID 23225; Ensembl ENSG00000132182; hgnc 30052; refseq NM_024923
- Nsp4:IDE_complex_cell: symbol csa2; levels 0-1; UniProt P14735 IDE; GeneID 3416; hgnc 5381; refseq NM_004969; EC 3.4.24.56; Ensembl ENSG00000119912; hgnc IDE
- Nsp4:NUP210_complex_endoplasmic_space_reticulum: symbol csa14; levels 0-1; hgnc NUP210; UniProt Q8TEM1 NUP210; GeneID 23225; Ensembl ENSG00000132182; hgnc 30052; refseq NM_024923
- ATP6AP1:Bafilomycin_space_A1_complex: symbol csa50; levels 0-1; GeneID 537; Ensembl ENSG00000071553; hgnc 868; refseq NM_001183; UniProt Q15904 ATP6AP1; hgnc ATP6AP1
- Nsp6:SIGMAR1_complex_endoplasmic_space_reticulum: symbol csa18; levels 0-1; refseq NM_005866; hgnc SIGMAR1; Ensembl ENSG00000147955; GeneID 10280; hgnc 8157; UniProt Q99720 SIGMAR1
- P-ATPase_complex_cell: symbol csa41; levels 0-1; Ensembl ENSG00000133657; UniProt Q9H7F0 ATP13A3; hgnc ATP13A3; EC 7.6.2.16; hgnc 24113; refseq NM_024524; GeneID 79572
- Nsp4:DNAJC11_complex: symbol csa12; levels 0-1; UniProt Q9NVH1 DNAJC11; hgnc 25570; GeneID 55735; Ensembl ENSG00000007923; hgnc DNAJC11; refseq NM_018198
- V-ATPase:Nsp6_complex_endosome: symbol csa34; levels 0-1; UniProt Q15904 ATP6AP1; GeneID 537; Ensembl ENSG00000071553; hgnc 868; refseq NM_001183; hgnc ATP6AP1
- SLC6A15:Orf9c_complex: symbol csa47; levels 0-1; UniProt Q8IY34 SLC15A3; GeneID 55117; hgnc SLC15A3; hgnc 13621; refseq NM_182767; UniProt Q9H2J7 SLC6A15; GeneID 51296; hgnc SLC6A15
- Nsp3:Nsp4:Nsp6_complex: symbol csa39; levels 0-1; UniProt Nsp3
- F-ATPase:Nsp6_complex: symbol csa43; levels 0-1; hgnc 14247; refseq NM_006476; hgnc ATP5MG; Ensembl ENSG00000167283; GeneID 10632; UniProt O75964 ATP5MG
- TOM_space_complex_complex: symbol csa24; levels 0-1; fixed; GeneID 10452; Ensembl ENSG00000130204; refseq NM_001128916; UniProt O96008 TOMM40; hgnc TOMM40; hgnc 18001; hgnc 21648; hgnc TOMM7
- Nsp6:SIGMAR1_complex_cell: symbol csa92; levels 0-1; refseq NM_005866; hgnc SIGMAR1; Ensembl ENSG00000147955; GeneID 10280; hgnc 8157; UniProt Q99720 SIGMAR1
- V-ATPase:Nsp6_complex_endoplasmic_space_reticulum: symbol csa32; levels 0-1; UniProt Q15904 ATP6AP1; GeneID 537; Ensembl ENSG00000071553; hgnc 868; refseq NM_001183; hgnc ATP6AP1
- Nsp4:NUP210_complex_nucleus: symbol csa13; levels 0-1; hgnc NUP210; UniProt Q8TEM1 NUP210; GeneID 23225; Ensembl ENSG00000132182; hgnc 30052; refseq NM_024923
- V-type_space_proton_space_ATPase_complex: symbol csa94; levels 0-1; fixed; GO:0046611
- SLC6A15:Loratadine_complex: symbol csa49; levels 0-1; UniProt Q8IY34 SLC15A3; GeneID 55117; hgnc SLC15A3; hgnc 13621; refseq NM_182767; UniProt Q9H2J7 SLC6A15; GeneID 51296; hgnc SLC6A15
- P-ATPase_complex_cell: symbol csa80; levels 0-1; fixed
- Nsp4:IDE_complex_cell: symbol csa4; levels 0-1; UniProt P14735 IDE; GeneID 3416; hgnc 5381; refseq NM_004969; EC 3.4.24.56; Ensembl ENSG00000119912; hgnc IDE
- SLC6A15:M_complex: symbol csa48; levels 0-1; UniProt M; UniProt Q8IY34 SLC15A3; GeneID 55117; hgnc SLC15A3; hgnc 13621; refseq NM_182767; UniProt Q9H2J7 SLC6A15; GeneID 51296
- F-ATPase_complex_mitochondrial_space_matrix: symbol csa97; levels 0-1; fixed; UniProt O75964 ATP5MG
- V-ATPase_complex_endosome: symbol csa33; levels 0-1; UniProt Q15904 ATP6AP1; GeneID 537; Ensembl ENSG00000071553; hgnc 868; refseq NM_001183; hgnc ATP6AP1
- Nsp4_ALG11_complex_endoplasmic_space_reticulum: symbol csa15; levels 0-1; hgnc 32456; EC 2.4.1.131; GeneID 440138; UniProt Q2TAA5 ALG11; hgnc ALG11; refseq NM_001004127; Ensembl ENSG00000253710
- TIM_space_complex:Nsp4_complex: symbol csa27; levels 0-1; Ensembl ENSG00000142444; hgnc 25152; hgnc TIMM29; refseq NM_138358; UniProt Q9BSF4 TIMM29; GeneID 90580; refseq NM_001304485; GeneID 26520
- ALG11: symbol sa230; levels 0-1; hgnc 32456; EC 2.4.1.131; GeneID 440138; UniProt Q2TAA5 ALG11; hgnc ALG11; refseq NM_001004127; Ensembl ENSG00000253710
- IDE_cell: symbol sa8; levels 0-1; UniProt P14735 IDE; GeneID 3416; hgnc 5381; refseq NM_004969; EC 3.4.24.56; Ensembl ENSG00000119912; hgnc IDE
- ATP13A3: symbol sa222; levels 0-1; fixed; Ensembl ENSG00000133657; UniProt Q9H7F0 ATP13A3; hgnc ATP13A3; hgnc 24113; refseq NM_024524; EC 7.2.2.-; GeneID 79572
- SLC6A15: symbol sa191; levels 0-1; fixed; UniProt Q8IY34 SLC15A3; GeneID 55117; hgnc SLC15A3; hgnc 13621; refseq NM_182767; UniProt Q9H2J7 SLC6A15; GeneID 51296; hgnc SLC6A15
- Selinexor_drug: symbol sa187; levels 0-1; fixed
- Nsp3_space_(-)_rna: symbol sa219; levels 0-1
- Nsp3_space_(+)_rna: symbol sa160; levels 0-1
- ATP6AP1: symbol sa223; levels 0-1; fixed; GeneID 537; Ensembl ENSG00000071553; hgnc 868; refseq NM_001183; UniProt Q15904 ATP6AP1; hgnc ATP6AP1
- ATP5MG: symbol sa255; levels 0-1; fixed; hgnc 14247; refseq NM_006476; hgnc ATP5MG; Ensembl ENSG00000167283; GeneID 10632; UniProt O75964 ATP5MG
- SIGMAR1_nucleus: symbol sa226; levels 0-1; refseq NM_005866; hgnc SIGMAR1; Ensembl ENSG00000147955; GeneID 10280; hgnc 8157; UniProt Q99720 SIGMAR1
- SIGMAR1_cell: symbol sa227; levels 0-1; refseq NM_005866; hgnc SIGMAR1; Ensembl ENSG00000147955; GeneID 10280; hgnc 8157; UniProt Q99720 SIGMAR1
- NUP210_endoplasmic_space_reticulum: symbol sa9; levels 0-1; fixed; hgnc NUP210; UniProt Q8TEM1 NUP210; GeneID 23225; Ensembl ENSG00000132182; hgnc 30052; refseq NM_024923
- M: symbol sa193; levels 0-1; fixed; UniProt M
- Nsp4_cell: symbol sa4; levels 0-1
- Nsp4_space_(-)_rna: symbol sa220; levels 0-1
- DNAJC11: symbol sa13; levels 0-1; fixed; UniProt Q9NVH1 DNAJC11; hgnc 25570; GeneID 55735; Ensembl ENSG00000007923; hgnc DNAJC11; refseq NM_018198
- Plasma_space_membrane_space_organization_phenotype: symbol sa164; levels 0-1; GO:0007009
- Nsp6_space_(+)_rna: symbol sa47; levels 0-1
- Nsp4_mitochondrion: symbol sa217; levels 0-1
- Several_space_drugs_drug: symbol sa212; levels 0-1; fixed
- Loratadine_drug: symbol sa200; levels 0-1; fixed
- Nsp3: symbol sa162; levels 0-1; UniProt Nsp3
- IDE_human_space_host: symbol sa154; levels 0-1; UniProt P14735 IDE; GeneID 3416; hgnc 5381; refseq NM_004969; EC 3.4.24.56; Ensembl ENSG00000119912; hgnc IDE
- Nsp6: symbol sa48; levels 0-1
- Nsp6_space_(-)_rna: symbol sa218; levels 0-1
- SIGMAR1_endoplasmic_space_reticulum: symbol sa53; levels 0-1; fixed; refseq NM_005866; hgnc SIGMAR1; Ensembl ENSG00000147955; GeneID 10280; hgnc 8157; UniProt Q99720 SIGMAR1
- H+_ion: symbol sa233; levels 0-1; CHEBI:15378
- Nsp4_space_(+)_rna: symbol sa3; levels 0-1
- NUP210_nucleus: symbol sa224; levels 0-1; hgnc NUP210; UniProt Q8TEM1 NUP210; GeneID 23225; Ensembl ENSG00000132182; hgnc 30052; refseq NM_024923
- Orf9c: symbol sa192; levels 0-1; fixed
- Bafilomycin_space_A1_drug: symbol sa188; levels 0-1; fixed

Logical rules
- Nsp4_ALG11_complex_endoplasmic_space_reticulum (csa93): level 1 if csa15 = 1; otherwise 0
   inputs: Nsp4_ALG11_complex_endoplasmic_space_reticulum (csa15) (activates)
- V-ATPase_complex_endoplasmic_space_reticulum: level 1 if csa94 = 1 and sa223 = 1; otherwise 0
   inputs: V-type_space_proton_space_ATPase_complex (activates), ATP6AP1 (activates)
- SIGMAR1:Drugs_complex: level 1 if sa212 = 1 and sa53 = 1; otherwise 0
   inputs: Several_space_drugs_drug (activates), SIGMAR1_endoplasmic_space_reticulum (activates)
   PMID 32353859
- P-ATPase:Nsp6_complex: level 1 if sa48 = 1 and csa41 = 1; otherwise 0
   inputs: Nsp6 (activates), P-ATPase_complex_cell (csa41) (activates)
   PMID 32353859
   Nsp6 binds ATP13A3 [PMID: 32353859]
- Nsp4_IDE_complex: level 1 if csa2 = 1; otherwise 0
   inputs: Nsp4:IDE_complex_cell (csa2) (activates)
   IDE can be found in cytosol, extracellular region or secreted, mitochondrion, nucleus, peroxisome and plasma Membrane [https://www.uniprot.org/uniprot/P14735#subcellular_location]
- F-ATPase_complex_mitochondrial_space_matrix (csa42): level 1 if sa255 = 1 and csa97 = 1; otherwise 0
   inputs: ATP5MG (activates), F-ATPase_complex_mitochondrial_space_matrix (csa97) (activates)
- Nsp6:SIGMAR1_complex_nucleus: level 1 if csa18 = 1; otherwise 0
   inputs: Nsp6:SIGMAR1_complex_endoplasmic_space_reticulum (activates)
   PMID 10406945
- SLC6A15:Nsp6_complex: level 1 if sa48 = 1 and sa191 = 1; otherwise 0
   inputs: Nsp6 (activates), SLC6A15 (activates)
   PMID 32353859
   [PMID: 32353859]
- NUP210:Selinexor_complex: level 1 if sa9 = 1 and sa187 = 1; otherwise 0
   inputs: NUP210_endoplasmic_space_reticulum (activates), Selinexor_drug (activates)
   PMID 32353859
- Nsp4:IDE_complex_cell (csa2): level 1 if sa4 = 1 and sa8 = 1; otherwise 0
   inputs: Nsp4_cell (activates), IDE_cell (activates)
   PMID 32353859
   Nsp6 binds IDE [PMID: 32353859]
- Nsp4:NUP210_complex_endoplasmic_space_reticulum: level 1 if sa4 = 1 and sa9 = 1; otherwise 0
   inputs: Nsp4_cell (activates), NUP210_endoplasmic_space_reticulum (activates)
   PMID 32353859
   Nsp6 binds NUP210 [PMID: 32353859]
- ATP6AP1:Bafilomycin_space_A1_complex: level 1 if sa223 = 1 and sa188 = 1; otherwise 0
   inputs: ATP6AP1 (activates), Bafilomycin_space_A1_drug (activates)
   PMID 32353859
   [PMID: 32353859]
- Nsp6:SIGMAR1_complex_endoplasmic_space_reticulum: level 1 if sa48 = 1 and sa53 = 1; otherwise 0
   inputs: Nsp6 (activates), SIGMAR1_endoplasmic_space_reticulum (activates)
   PMID 32353859
   Nsp6 binds SIGMAR1 [PMID: 32353859]
- P-ATPase_complex_cell (csa41): level 1 if sa222 = 1 and csa80 = 1; otherwise 0
   inputs: ATP13A3 (activates), P-ATPase_complex_cell (csa80) (activates)
- Nsp4:DNAJC11_complex: level 1 if sa4 = 1 and sa13 = 1; otherwise 0
   inputs: Nsp4_cell (activates), DNAJC11 (activates)
   PMID 32353859
   Nsp6 binds DNAJC11 [PMID: 32353859]
- V-ATPase:Nsp6_complex_endosome: level 1 if csa32 = 1; otherwise 0
   inputs: V-ATPase:Nsp6_complex_endoplasmic_space_reticulum (activates)
- SLC6A15:Orf9c_complex: level 1 if sa191 = 1 and sa192 = 1; otherwise 0
   inputs: SLC6A15 (activates), Orf9c (activates)
   PMID 32353859
- Nsp3:Nsp4:Nsp6_complex: level 1 if sa162 = 1 and sa48 = 1 and sa4 = 1; otherwise 0
   inputs: Nsp3 (activates), Nsp6 (activates), Nsp4_cell (activates)
   PMID 32353859, PMID 29128390
   From SARS-COV-1: Through similar assays, the region PL2pro−NAB−βSM was found to interact with Nsp4 as well as Nsp12 (Pan et al., 2008). The SARS-CoV PL2pro was further shown to bind ORF7a and Nsp6 by using proteomics analysis (Neuman et al., 2008). [PMID:29128390]
- F-ATPase:Nsp6_complex: level 1 if sa48 = 1 and csa42 = 1; otherwise 0
   inputs: Nsp6 (activates), F-ATPase_complex_mitochondrial_space_matrix (csa42) (activates)
   PMID 32353859
   Nsp6 binds ATP5MG [PMID: 32353859]
- Nsp6:SIGMAR1_complex_cell: level 1 if csa18 = 1; otherwise 0
   inputs: Nsp6:SIGMAR1_complex_endoplasmic_space_reticulum (activates)
   PMID 10406945
- V-ATPase:Nsp6_complex_endoplasmic_space_reticulum: level 1 if sa48 = 1 and csa30 = 1; otherwise 0
   inputs: Nsp6 (activates), V-ATPase_complex_endoplasmic_space_reticulum (activates)
   PMID 32353859
   Nsp6 binds ATP6AP1 [PMID: 32353859]
- Nsp4:NUP210_complex_nucleus: level 1 if csa14 = 1; otherwise 0
   inputs: Nsp4:NUP210_complex_endoplasmic_space_reticulum (activates)
   PMID 14517331
- SLC6A15:Loratadine_complex: level 1 if sa191 = 1 and sa200 = 1; otherwise 0
   inputs: SLC6A15 (activates), Loratadine_drug (activates)
   PMID 32353859
   [PMID: 32353859]
- Nsp4:IDE_complex_cell (csa4): level 1 if csa2 = 1; otherwise 0
   inputs: Nsp4:IDE_complex_cell (csa2) (activates)
   IDE can be found in cytosol, extracellular region or secreted, mitochondrion, nucleus, peroxisome and plasma Membrane [https://www.uniprot.org/uniprot/P14735#subcellular_location]
- SLC6A15:M_complex: level 1 if sa191 = 1 and sa193 = 1; otherwise 0
   inputs: SLC6A15 (activates), M (activates)
   PMID 32353859
- V-ATPase_complex_endosome: level 1 if csa30 = 1; otherwise 0
   inputs: V-ATPase_complex_endoplasmic_space_reticulum (activates)
- Nsp4_ALG11_complex_endoplasmic_space_reticulum (csa15): level 1 if sa4 = 1 and sa230 = 1; otherwise 0
   inputs: Nsp4_cell (activates), ALG11 (activates)
   PMID 32353859
   [PMID: 32353859]
- TIM_space_complex:Nsp4_complex: level 1 if sa217 = 1 and csa29 = 1; otherwise 0
   inputs: Nsp4_mitochondrion (activates), TIM_space_complex_complex (activates)
   PMID 32353859
   Nsp6 binds TIMM9, 10, 10B and 29. [PMID: 32353859]
- ALG11: level 1 if sa230 = 1; otherwise 0
   inputs: ALG11 (activates)
- IDE_cell: level 1 if sa8 = 1; otherwise 0
   inputs: IDE_cell (activates)
- Nsp3_space_(-)_rna: level 1 if sa160 = 1; otherwise 0
   inputs: Nsp3_space_(+)_rna (activates)
   PMID 32353859
- Nsp3_space_(+)_rna: level 1 if sa219 = 1; otherwise 0
   inputs: Nsp3_space_(-)_rna (activates)
   PMID 32353859
- SIGMAR1_nucleus: level 1 if sa53 = 1; otherwise 0
   inputs: SIGMAR1_endoplasmic_space_reticulum (activates)
   PMID 10406945
- SIGMAR1_cell: level 1 if sa53 = 1; otherwise 0
   inputs: SIGMAR1_endoplasmic_space_reticulum (activates)
   PMID 10406945
- Nsp4_cell: level 1 if sa3 = 1; otherwise 0
   inputs: Nsp4_space_(+)_rna (activates)
   PMID 32353859
- Nsp4_space_(-)_rna: level 1 if sa3 = 1; otherwise 0
   inputs: Nsp4_space_(+)_rna (activates)
   PMID 32353859
- Plasma_space_membrane_space_organization_phenotype: level 1 if csa39 = 1; otherwise 0
   inputs: Nsp3:Nsp4:Nsp6_complex (activates)
   From SARS-COV-1: Co-expression of Nsp3, Nsp4, and Nsp6 can induce DMV formation in SARS-CoV-infected cells but the same result was not observed when Nsp3 lacking its C-terminal third (residues 1319–1922) was co-expressed with Nsp4 and Nsp6 (Angelini et al., 2013). [PMID:29128390] doi:10.1101/2020.03.22.002386
- Nsp6_space_(+)_rna: level 1 if sa218 = 1; otherwise 0
   inputs: Nsp6_space_(-)_rna (activates)
   PMID 32353859
- Nsp4_mitochondrion: level 1 if sa4 = 1 and csa24 = 1; otherwise 0
   inputs: Nsp4_cell (activates), TOM_space_complex_complex (activates)
   PMID 32353859
- Nsp3: level 1 if sa160 = 1; otherwise 0
   inputs: Nsp3_space_(+)_rna (activates)
   PMID 32353859
- IDE_human_space_host: level 1 if sa8 = 1; otherwise 0
   inputs: IDE_cell (activates)
   PMID 9830016
   To confirm the extracellular occurrence of IDE in vivo, we identified intact IDE in human cerebrospinal fluid of both normal and Alzheimer subjects. [DOI:10.1074/jbc.273.49.32730] IDE can be found in cytosol, extracellular region or secreted, mitochondrion, nucleus, peroxisome and plasma membrane [https://www.uniprot.org/uniprot/P14735#subcellular_location]
- Nsp6: level 1 if sa47 = 1; otherwise 0
   inputs: Nsp6_space_(+)_rna (activates)
   PMID 32353859
- Nsp6_space_(-)_rna: level 1 if sa47 = 1; otherwise 0
   inputs: Nsp6_space_(+)_rna (activates)
   PMID 32353859
- H+_ion: level 1 if csa94 = 1; otherwise 0
   inputs: V-type_space_proton_space_ATPase_complex (activates)
   PMID 22335796
- Nsp4_space_(+)_rna: level 1 if sa220 = 1; otherwise 0
   inputs: Nsp4_space_(-)_rna (activates)
   PMID 32353859
- NUP210_nucleus: level 1 if sa9 = 1; otherwise 0
   inputs: NUP210_endoplasmic_space_reticulum (activates)
   PMID 14517331

This is 934 (SBML model, repository marinaEM/Hipathia_IFN1_Renin-Angiotensin_analysis).

Organism: Homo sapiens